# prostaglandin
Organism: Homo sapiens
Source: HGNC, functional category of intercellular communication
Parent category: receptor

Members (9):
- PTGDR, PTGDR2, PTGER1, PTGER2, PTGER3, PTGER4, PTGFR, PTGIR, TBXA2R